Escherichia coli str. B substr. BL21(DE3) (BioModels MODEL2408040002): Amino sugar and nucleotide sugar metabolism
Organism: Escherichia coli
22 reactions and 22 genes.
The model assigns no subsystems; reactions are grouped by the KEGG pathway of their KEGG reaction, so a group may be only a fragment of its pathway.

reaction | equation | compartment | EC | gene rule | PMID
Glucose-1-phosphate adenylyltransferase | ATP + D-Glucose 1-phosphate + H+ → ADPglucose + Diphosphate | cytosol | 2.7.7.27 | glgC [ECD_03282] | -
Phosphoglucosamine mutase | D-Glucosamine 1-phosphate ⇌ D-Glucosamine 6-phosphate | cytosol | 5.4.2.10 | glmM [ECD_03041] | -
Glucosamine-6-phosphate deaminase | D-Glucosamine 6-phosphate + H2O → D-Fructose 6-phosphate + Ammonium | cytosol | 3.5.99.6 | nagB [ECD_00635] | -
Mannose-6-phosphate isomerase | D-Mannose 6-phosphate ⇌ D-Fructose 6-phosphate | cytosol | 5.3.1.8 | manA [ECD_01582] | -
UDP-N-acetylglucosamine 1-carboxyvinyltransferase | Phosphoenolpyruvate + UDP-N-acetyl-D-glucosamine → Phosphate + UDP-N-acetyl-3-O-(1-carboxyvinyl)-D-glucosamine | cytosol | 2.5.1.7 | murA [ECD_03054] | -
UDP-N-acetylenolpyruvoylglucosamine reductase | H+ + Nicotinamide adenine dinucleotide phosphate - reduced + UDP-N-acetyl-3-O-(1-carboxyvinyl)-D-glucosamine → Nicotinamide adenine dinucleotide phosphate + UDP-N-acetylmuramate | cytosol | 1.3.1.98 | murB [ECD_03853] | -
UDP-N-acetylglucosamine 2-epimerase | UDP-N-acetyl-D-glucosamine ⇌ UDP-N-acetyl-D-mannosamine | cytosol | 5.1.3.14 | wecB [ECD_03664] | -
UDP-N-acetyl-D-mannosamine oxidoreductase | H2O + 2 Nicotinamide adenine dinucleotide + UDP-N-acetyl-D-mannosamine → 3 H+ + 2 Nicotinamide adenine dinucleotide - reduced + UDP-N-acetyl-D-mannosaminouronate | cytosol | 1.1.1.336 | wecC [ECD_03665] | -
Hexokinase (D-mannose:ATP) | ATP + D-Mannose → ADP + H+ + D-Mannose 6-phosphate | cytosol | 2.7.1.1, 2.7.1.7 | - | -
Phosphomannomutase | D-Mannose 1-phosphate ⇌ D-Mannose 6-phosphate | cytosol | 5.4.2.8 | cpsG [ECD_01954] or ECD_01932 | -
N-Acetylneuraminate lyase | N-Acetylneuraminate → N-Acetyl-D-mannosamine + Pyruvate | cytosol | 4.1.3.3 | nanA [ECD_03085] | -
N-acetyl-D-mannosamine kinase | N-Acetyl-D-mannosamine + ATP → N-Acetyl-D-mannosamine 6-phosphate + ADP + H+ | cytosol | 2.7.1.60 | nanK [ECD_03082] | -
N-acetylmannosamine 6-phosphate epimerase | N-Acetyl-D-mannosamine 6-phosphate ⇌ N-Acetyl-D-glucosamine 6-phosphate | cytosol | 5.1.3.9 | nanE [ECD_03083] | -
N-acetylglucosamine-6-phosphate deacetylase | N-Acetyl-D-glucosamine 6-phosphate + H2O → Acetate + D-Glucosamine 6-phosphate | cytosol | 3.5.1.25 | nagA [ECD_00634] | -
UTP-glucose-1-phosphate uridylyltransferase (irreversible) | D-Glucose 1-phosphate + H+ + UTP → Diphosphate + UDPglucose | cytosol | 2.7.7.64, 2.7.7.9 | galU [ECD_01212] | -
UDPglucose 6-dehydrogenase | H2O + 2 Nicotinamide adenine dinucleotide + UDPglucose → 3 H+ + 2 Nicotinamide adenine dinucleotide - reduced + UDP-D-glucuronate | cytosol | 1.1.1.22 | ugd [ECD_01930] | -
UDP-glucuronate C-4'' decarboxylase | Nicotinamide adenine dinucleotide + UDP-D-glucuronate → CO2 + Nicotinamide adenine dinucleotide - reduced + UDP-4-keto-pyranose | cytosol | 1.1.1.305 | arnA [ECD_02181] | -
UDP-4''-ketopentose:UDP-4-amino-4-deoxy-L-arabinose aminotransferase | L-Glutamate + UDP-4-keto-pyranose ⇌ 2-Oxoglutarate + Uridine 5''-diphospho-{beta}-4-deoxy-4-amino-L-arabinose | cytosol | 2.6.1.87 | arnB [ECD_02179] | -
UDP-L-Ara4N formyltransferase | 10-Formyltetrahydrofolate + Uridine 5''-diphospho-{beta}-4-deoxy-4-amino-L-arabinose → H+ + 5,6,7,8-Tetrahydrofolate + Uridine 5''-diphospho-{beta}-4-deoxy-4-formamido-L-arabinose | cytosol | 2.1.2.13 | arnA [ECD_02181] | -
N-acetylmuramate 6-phosphate hydrolase | N-acetylmuramate 6-phosphate + H2O → N-Acetyl-D-glucosamine 6-phosphate + D-Lactate | cytosol | 4.2.1.126 | murQ [ECD_02328] | -
Mannose-1-phosphate guanylyltransferase (GDP) | GDP + H+ + D-Mannose 1-phosphate → GDP-D-mannose + Phosphate | cytosol | 2.7.7.22 | cpsB [ECD_01955] or ECD_01933 | -
GDP-D-mannose dehydratase | GDP-D-mannose → GDP-4-dehydro-6-deoxy-D-mannose + H2O | cytosol | 4.2.1.47 | gmd [ECD_01959] | -